Target: CHRNA1+CHRNB1+CHRND+CHRNE
Organism: Homo sapiens
Identifier: complex of P02708_P11230_Q04844_Q07001

Regulation collected from pathway and interaction resources:
1. CHAT+SLC10A4 complex acts on CHRNA1+CHRNB1+CHRND+CHRNE [CellChatDB, CellPhoneDB; PMID 25176177, 33674322]
2. CHAT+SLC18A3 complex acts on CHRNA1+CHRNB1+CHRND+CHRNE [CellChatDB, CellPhoneDB; PMID 33674322]
3. CHAT+SLC5A7 complex acts on CHRNA1+CHRNB1+CHRND+CHRNE [CellChatDB, CellPhoneDB; PMID 33674322]

Intercellular roles and location: cell surface, ion channel, plasma membrane, receptor, transmembrane, transporter